Caption: Common metabolic pathway for the biosynthesis of different NulOs. a Chemical structure of different NulOs. b Possible modifications of the hydroxyl groups NulOs. c Core (left) and specific (right) biosynthetic pathways for the different NulOs. The biosynthetic pathways of the different NulOs branch from UDP-GlcNAc, with the exception of Kdn. Each arrow represents one enzymatic step. NeuAc and Kdn share the enzymes involved in the synthesis. (I) mannose-6-phosphate; (II) N-acetylmannosamine; (III) 2,4-diacetamido-2,4,6-trideoxy-L-altropyranose; (IV) 2,4-diacetamido-2,4,6-trideoxy-d-mannopyranose. Adapted from (Lewis et al. )
Paper: Production of nonulosonic acids in the extracellular polymeric substances of “Candidatus Accumulibacter phosphatis”. Sergio Tomás-Martínez, et al. Appl Microbiol Biotechnol. 2021;105(8):3327-3338. PMC8053191, F1
Pathway figure: Production of nonulosonic acids in the extracellular polymeric substances of “Candidatus Accumulibacter phosphatis”
